An enzyme

Reaction:
- diphosphate + acetate = phosphate + acetyl phosphate

Reactions in KEGG:
- Diphosphate + Acetate <=> Orthophosphate + Acetyl phosphate (R00320)

Substrates:
- diphosphate; acetate

Products:
- phosphate; acetyl phosphate

Pathways:
- Pyruvate metabolism (map00620)
- Metabolic pathways (map01100)

This enzyme is acetate kinase (diphosphate).
EC 2.7.2.12
Class: Transferases > Transferring phosphorus-containing groups > Phosphotransferases with a carboxy group as acceptor
Systematic name: diphosphate:acetate phosphotransferase
Also called: pyrophosphate-acetate phosphotransferase

History:
- EC 2.7.2.12 created 1976

References:
- Reeves RE and Guthrie JD. Acetate kinase (pyrophosphate). A fourth pyrophosphate-dependent kinase from Entamoeba histolytica. Biochem Biophys Res Commun 66:1389-95 (1975) PMID:172079
